MNXR154457: 1-4,7,10,13,16,19-Docosahexaenoyl-sn-glycerol-3-phosphate O-acyltransferase (C22:6(4Z,7Z,10Z,13Z,16Z,19Z)) (CoA Substrate)

Reaction: 1-4,7,10,13,16,19-Docosahexaenoyl-sn-glycerol-3-phosphate (MNXM1091659) + (4Z,7Z,10Z,13Z,16Z,19Z)-docosahexaenoyl-CoA (MNXM1104405) = 1-4,7,10,13,16,19-docosahexaenoyl-2-4,7,10,13,16,19-docosahexaenoyl-sn-glycerol-3-phosphate (MNXM1093582) + CoA (MNXM727276)
Not balanced or not checked.
Compounds:
- 1-4,7,10,13,16,19-Docosahexaenoyl-sn-glycerol-3-phosphate (MNXM1091659; biggM:1docos4710131619eg3p)
- (4Z,7Z,10Z,13Z,16Z,19Z)-docosahexaenoyl-CoA (MNXM1104405; chebi:74298), C43H62N7O17P3S, charge -4, SMILES CC/C=C\C/C=C\C/C=C\C/C=C\C/C=C\C/C=C\CCC(=O)SCCNC(=O)CCNC(=O)[C@H](O)C(C)(C)COP(=O)([O-])OP(=O)([O-])OC[C@H]1O[C@@H](N2C=NC3=C2N=CN=C3N)[C@H](O)[C@@H]1OP(=O)([O-])[O-]
- 1-4,7,10,13,16,19-docosahexaenoyl-2-4,7,10,13,16,19-docosahexaenoyl-sn-glycerol-3-phosphate (MNXM1093582; biggM:pa226n3)
- CoA (MNXM727276; chebi:57287), C21H32N7O16P3S, charge -4, SMILES CC(C)(COP(=O)([O-])OP(=O)([O-])OC[C@H]1O[C@@H](N2C=NC3=C2N=CN=C3N)[C@H](O)[C@@H]1OP(=O)([O-])[O-])[C@@H](O)C(=O)NCCC(=O)NCCS

The same reaction in each source database:
- BiGG AGPATCOA_DHA_DHA_c (1-4,7,10,13,16,19-Docosahexaenoyl-sn-glycerol-3-phosphate O-acyltransferase (C22:6(4Z,7Z,10Z,13Z,16Z,19Z)) (CoA Substrate)): Coenzyme A + 1-4,7,10,13,16,19-docosahexaenoyl-2-4,7,10,13,16,19-docosahexaenoyl-sn-glycerol-3-phosphate = Cervonyl coenzyme A + 1-4,7,10,13,16,19-Docosahexaenoyl-sn-glycerol-3-phosphate
